One subsystem of Ankrah2021 - Genome scale metabolic model of Drosophila gut microbe Lactobacillus brevis (BioModels MODEL2002040005), a genome-scale metabolic model of Levilactobacillus brevis: 9 reactions and 9 genes.

1. 4-(cytidine 5'-diphospho)-2-C-methyl-D-erythritol kinase, EC 2.7.1.148
   4-(cytidine 5-diphospho)-2-C-methyl-D-erythritol + ATP → 2-phospho-4-(cytidine 5-diphospho)-2-C-methyl-D-erythritol + ADP + H+  (cytoplasm)
   Genes: LbDm2_2309

2. MEVK, EC 2.7.1.36
   ATP + (R)-Mevalonate → R-5-Phosphomevalonate + ADP + H+  (cytoplasm)
   Genes: LbDm2_0221 or LbDm2_1728 or LbDm2_1728 or LbDm2_1728

3. Phosphomevalonate kinase, EC 2.7.4.2
   R-5-Phosphomevalonate + ATP → (R)-5-Diphosphomevalonate + ADP  (cytoplasm)
   Genes: LbDm2_0223

4. Diphosphomevalonate decarboxylase, EC 4.1.1.33
   (R)-5-Diphosphomevalonate + ATP → ADP + CO2 + Isopentenyl diphosphate + Phosphate  (cytoplasm)
   Genes: LbDm2_0222

5. Dimethylallyltranstransferase, EC 2.5.1.1
   Dimethylallyl diphosphate + Isopentenyl diphosphate → Geranyl diphosphate + Diphosphate  (cytoplasm)
   Genes: LbDm2_0341

6. Geranyltranstransferase, EC 2.5.1.10
   Geranyl diphosphate + Isopentenyl diphosphate → Farnesyl diphosphate + Diphosphate  (cytoplasm)
   Genes: LbDm2_0341

7. Isopentenyl-diphosphate D-isomerase, EC 5.3.3.2
   Isopentenyl diphosphate ⇌ Dimethylallyl diphosphate  (cytoplasm)
   Genes: LbDm2_0224

8. Hydroxymethylglutaryl CoA reductase, EC 1.1.1.34
   Coenzyme A + (R)-Mevalonate + 2 Nicotinamide adenine dinucleotide phosphate ⇌ 2 H+ + Hydroxymethylglutaryl-CoA + 2 Nicotinamide adenine dinucleotide phosphate - reduced  (cytoplasm)
   Genes: LbDm2_2299

9. Hydroxymethylglutaryl CoA synthase, EC 2.3.3.10
   Coenzyme A + H+ + Hydroxymethylglutaryl-CoA ⇌ Acetoacetyl-CoA + Acetyl-CoA + H2O  (cytoplasm)
   Genes: LbDm2_0019

Subsystem: Terpenoid backbone biosynthesis